Caption: PI3K-Akt signaling pathway.
Paper: Mechanism of Modified Danggui Sini Decoction for Knee Osteoarthritis Based on Network Pharmacology and Molecular Docking. Chaoqun Feng, et al. Evid Based Complement Alternat Med. 2021;2021:6680637. PMC7895562, Figure 8
Pathway figure: PI3K-Akt signaling pathway
